# lnrJ to lnrK operon

Organism: Bacillus subtilis 168
Source: SubtiWiki

Genes in order:
1. lnrJ (BSU_08290): two-component sensor kinase
2. lnrK (BSU_08300): two-component response regulator
